Compound: Epoxymurin-A
KEGG compound C08484

Properties
  Formula: C35H62O3
  Exact mass: 530.4699
  Mol weight: 530.865

Classification
  Lipids > PK  Polyketides > PK03 Annonaceae acetogenins

Cross-references
  CAS: 151484-64-9
  PubChem: 10677
  ChEBI: 4813
  KNApSAcK: C00001307
  NIKKAJI: J2.766.052E
